Complex: ARRB2-MC1R complex
Species: Homo sapiens
Database: CORUM
Description: The melanocortin 1 receptor (MC1R) is a G-protein-coupled receptor (GPCR) crucial for the regulation of melanocyte proliferation and differentiation. MC1R activation by melanocortin hormones triggers the cAMP pathway and stimulates the extracellular-signal-regulated protein kinases ERK1 and ERK2 to promote synthesis of photoprotective eumelanin pigments, among other effects. Signaling from most GPCRs is regulated by the beta-arrestin (ARRB) family of cytosolic multifunctional adaptor proteins, which mediate signal termination and endocytosis of GPCR-agonist complexes. The ubiquitously expressed non-visual beta-arrestin1 (ARRB1) and beta-arrestin2 (ARRB2) are highly similar but not functionally equivalent. The study demonstrated agonist-independent competitive interactions of ARRB1 and ARRB2 with MC1R. The effects of ARRBs were isoform specific; ARRB2 inhibited MC1R agonist-dependent cAMP production but not ERK activation, stimulated internalization and showed prolonged co-localization with the receptor in endocytic vesicles. By contrast, ARRB1 had no effect on internalization or functional coupling, but competed with ARRB2 for binding MC1R, which might increase signaling by displacement of inhibitory ARRB2. These data suggest a new mechanism of MC1R functional regulation based on the relative expression of ARRB isoforms, with possible activatory ARRB1-dependent effects arising from partial relief of inhibitory ARRB2-MC1R interactions (PMID: 23750009).
Functions: positive regulation of receptor internalization; G protein-coupled receptor signaling pathway; receptor internalization; regulation of signal transduction by receptor internalization; negative regulation of adenylate cyclase-activating adrenergic receptor signaling pathway; melanocyte proliferation
Cell line: HEK293 cells
Purification: coimmunoprecipitation; confocal microscopy
Reference: PMID 23750009

Subunits (2):
- ARRB2 (arrestin beta 2): Beta-arrestin-2
- MC1R (melanocortin 1 receptor): Melanocyte-stimulating hormone receptor
